References for The Type C Influenza Virus CM2 Channel (CM2-C) Family (TC 1.A.39)

Fischer, W.B. and H.J. Hsu. (2011). Viral channel forming proteins - modeling the target. Biochim. Biophys. Acta. 1808: 561-571.
Fischer, W.B. and M.S. Sansom. (2002). Viral ion channels: structure and function. Biochim. Biophys. Acta 1561: 27-45.
Fischer, W.B., Y.T. Wang, C. Schindler, and C.P. Chen. (2012). Mechanism of function of viral channel proteins and implications for drug development. Int Rev Cell Mol Biol 294: 259-321.
Furukawa, T., Y. Muraki, T. Noda, E. Takashita, R. Sho, K. Sugawara, Y. Matsuzaki, Y. Shimotai, and S. Hongo. (2011). Role of the CM2 protein in the influenza C virus replication cycle. J. Virol. 85: 1322-1329.
Goto, T., Y. Shimotai, Y. Matsuzaki, Y. Muraki, R. Sho, K. Sugawara, and S. Hongo. (2017). Effect of Phosphorylation of CM2 Protein on Influenza C Virus Replication. J. Virol. 91:.
Kesinger, E., J. Liu, A. Jensen, C.P. Chia, A. Demers, and H. Moriyama. (2018). Influenza D virus M2 protein exhibits ion channel activity in Xenopus laevis oocytes. PLoS One 13: e0199227.
Stewart, S.M. and A. Pekosz. (2012). The influenza C virus CM2 protein can alter intracellular pH, and its transmembrane domain can substitute for that of the influenza A virus M2 protein and support infectious virus production. J. Virol. 86: 1277-1281.